robo1 (ZFIN:ZDB-GENE-000209-3)
Organism: Danio rerio
Type: Gene Ontology causal activity model

Annotated activities:
- robo1 acts causally upstream of or within endocardial progenitor cell migration to the midline involved in heart field formation [PMID 21385766]
- robo1 acts causally upstream of or within axon guidance [PMID 18061159]